Bile acid receptor (NR1H4, UniProt Q96RI1)

Organism: Homo sapiens

Regulation
Bile Acid  activates (+) Bile acid receptor
Bile acid receptor activates (+) Nuclear receptor subfamily 0 group B member 2

Function
Ligand-activated transcription factor. Receptor for bile acids such as chenodeoxycholic acid, lithocholic acid and deoxycholic acid. Represses the transcription of the cholesterol 7-alpha-hydroxylase gene (CYP7A1) through the induction of NR0B2 or FGF19 expression, via two distinct mechanisms. Activates the intestinal bile acid-binding protein (IBABP). Activates the transcription of bile salt export pump ABCB11 by directly recruiting histone methyltransferase CARM1 to this locus